Organism: Homo sapiens
Source: HGNC, mainclass

Members (5):
- MC1R, MC2R, MC3R, MC4R, MC5R

Category: Melanocortin receptors